EC 2.7.7.27: glucose-1-phosphate adenylyltransferase (BRENDA) (part 11 of 15)
Reaction: ATP + alpha-D-glucose 1-phosphate = diphosphate + ADP-glucose

Protein in Serratia liquefaciens: studied in [Yung 1984, Preiss 1976, Preiss 1978]
Natural substrates and products in Serratia liquefaciens: ATP + alpha-D-glucose 1-phosphate <=> diphosphate + ADP-glucose (major regulated step in the bacterial glycogen biosynthesis pathway) [Yung 1984, Preiss 1978]; ATP + alpha-D-glucose 1-phosphate <=> diphosphate + ADP-glucose (first unique reaction in synthesis of alpha-1,4-glucosidic linkage) [Preiss 1978]; ATP + alpha-D-glucose 1-phosphate <=> diphosphate + ADP-glucose (one of the main regulatory steps in starch biosynthesis in plants) [Preiss 1978]
Substrates and products in Serratia liquefaciens: ATP + alpha-D-glucose 1-phosphate <=> diphosphate + ADP-glucose (specific for ATP) [Yung 1984, Preiss 1976]; ATP + alpha-D-glucose 1-phosphate <=> diphosphate + ADP-glucose [Preiss 1978]
Metals and ions in Serratia liquefaciens: Mg2+ (requirement) [Preiss 1976, Preiss 1978]; Mg2+ (ADPglucose synthesis) [Preiss 1976]
Activators (+) in Serratia liquefaciens: 1,6-Hexanediol bisphosphate (activation) [Yung 1984, Preiss 1978]; 2-phospho-D-glycerate (no activation) [Yung 1984]; 3-phosphoglycerate (activation) [Yung 1984, Preiss 1976, Preiss 1978]; 3-phosphoglycerate (no activation) [Yung 1984]; ADP (no activation) [Yung 1984]; AMP (no activation) [Yung 1984]; D-fructose 1,6-bisphosphate [Yung 1984, Preiss 1976]; D-fructose 6-phosphate (activation) [Yung 1984, Preiss 1976, Preiss 1978]; D-fructose 6-phosphate (no activation) [Yung 1984, Preiss 1978]; dihydroxyacetone phosphate (no activation) [Yung 1984, Preiss 1976]; NADPH (activation) [Yung 1984, Preiss 1978]; phosphoenolpyruvate (activation) [Yung 1984, Preiss 1976, Preiss 1978]; pyridoxal 5'-phosphate (activation) [Yung 1984, Preiss 1976, Preiss 1978]; sedoheptulose 1,7-diphosphate (activation) [Yung 1984, Preiss 1978]; 2-keto-3-deoxy phosphogluconate (activation) [Preiss 1976, Preiss 1978]; D-ribose 5-phosphate [Preiss 1976]; 2-oxobutyrate (slight activation, pyruvate analog) [Preiss 1978]; 3-phosphoglycerate (pH-dependent) [Preiss 1978]; D-fructose 1,6-bisphosphate (allosteric activator) [Preiss 1978]; D-ribose 5-phosphate (D-fructose 6-phosphate analog) [Preiss 1978]; deoxyribose 5-phosphate (activation, D-fructose 6-phosphate analog) [Preiss 1978]; glyceraldehyde 3-phosphate [Preiss 1978]; Hydroxypyruvate (slight activation, pyruvate analog) [Preiss 1978]; genus Serratia: no significant activation by glycolytic metabolites [Preiss 1978]; pyridoxal 5'-phosphate (allosteric activator) [Preiss 1978]
Inhibitors (-) in Serratia liquefaciens: ADP [Yung 1984, Preiss 1976]; AMP [Yung 1984, Preiss 1976]; phosphate [Yung 1984, Preiss 1976]; ADP (allosteric inhibitor; not) [Preiss 1978]; AMP (allosteric inhibitor; kinetics; not; wild-type and mutant enzymes) [Preiss 1978]; phosphate (allosteric inhibitor; kinetics) [Preiss 1978]; phosphoenolpyruvate [Preiss 1978]; trehalose phosphate [Preiss 1978]
Ki in Serratia liquefaciens: 0.015 mM for AMP [Preiss 1978]; 0.23 mM for ADP [Preiss 1978]
KM in Serratia liquefaciens: kinetic study [Preiss 1976, Preiss 1978]; effect of activators on substrate kinetic parameters of bacterial enzymes [Preiss 1978]
Source tissue in Serratia liquefaciens: distribution in genus Serratia [Preiss 1976]; leaf [Preiss 1978]

Protein in Citrobacter freundii: studied in [Ribéreau-Gayon 1971, Preiss 1978]
Natural substrates and products in Citrobacter freundii: ATP + alpha-D-glucose 1-phosphate <=> diphosphate + ADP-glucose (first unique reaction in synthesis of alpha-1,4-glucosidic linkage) [Preiss 1978]; ATP + alpha-D-glucose 1-phosphate <=> diphosphate + ADP-glucose (one of the main regulatory steps in starch biosynthesis in plants) [Preiss 1978]; ATP + alpha-D-glucose 1-phosphate <=> diphosphate + ADP-glucose (major regulated step in the bacterial glycogen biosynthesis pathway) [Preiss 1978]
Substrates and products in Citrobacter freundii: ATP + alpha-D-glucose 1-phosphate -> diphosphate + ADP-glucose [Ribéreau-Gayon 1971]; ATP + alpha-D-glucose 1-phosphate <=> diphosphate + ADP-glucose [Preiss 1978]
Metals and ions in Citrobacter freundii: Mg2+ (requirement) [Preiss 1978]
Activators (+) in Citrobacter freundii: D-fructose 1,6-bisphosphate (in presence of fructose 1,6-diphosphate pH-optimum decreased, effects on Km) [Ribéreau-Gayon 1971]; NADPH [Ribéreau-Gayon 1971, Preiss 1978]; pyridoxal 5'-phosphate (activation) [Ribéreau-Gayon 1971, Preiss 1978]; pyridoxal 5'-phosphate (influence on Km and pH-optimum) [Ribéreau-Gayon 1971]; 1,6-Hexanediol bisphosphate (activation) [Preiss 1978]; 2-keto-3-deoxy phosphogluconate (activation) [Preiss 1978]; 2-oxobutyrate (slight activation, pyruvate analog) [Preiss 1978]; 3-phosphoglycerate (activation) [Preiss 1978]; 3-phosphoglycerate (pH-dependent) [Preiss 1978]; D-fructose 1,6-bisphosphate (allosteric activator) [Preiss 1978]; D-fructose 6-phosphate (activation) [Preiss 1978]; D-ribose 5-phosphate (D-fructose 6-phosphate analog) [Preiss 1978]; deoxyribose 5-phosphate (activation, D-fructose 6-phosphate analog) [Preiss 1978]; glyceraldehyde 3-phosphate [Preiss 1978]; Hydroxypyruvate (slight activation, pyruvate analog) [Preiss 1978]; phosphoenolpyruvate (activation) [Preiss 1978]; pyridoxal 5'-phosphate (allosteric activator) [Preiss 1978]; sedoheptulose 1,7-diphosphate (activation) [Preiss 1978]
Inhibitors (-) in Citrobacter freundii: ADP (inhibition under activated and unactivated conditions) [Ribéreau-Gayon 1971]; AMP (the most potent inhibitor, inhibition under activated and unactivated conditions) [Ribéreau-Gayon 1971]; phosphate (inhibition under activated and unactivated conditions) [Ribéreau-Gayon 1971]; ADP (allosteric inhibitor; not) [Preiss 1978]; AMP (allosteric inhibitor; kinetics; not) [Preiss 1978]; phosphate (allosteric inhibitor; kinetics) [Preiss 1978]; phosphoenolpyruvate [Preiss 1978]; trehalose phosphate [Preiss 1978]
Ki in Citrobacter freundii: Ki of phosphate, ADP, AMP when NADPH, fructose 1,6-bisphosphate and pyridoxalphosphate are activators [Ribéreau-Gayon 1971]
KM in Citrobacter freundii: 0.13 mM for alpha-D-glucose 1-phosphate (pH 8.4, 37°C, influence of activators on Km) [Ribéreau-Gayon 1971]; 0.72 mM for ATP (pH 8.4, 37°C, influence of activators on Km) [Ribéreau-Gayon 1971]; kinetic study [Preiss 1978]; effect of activators on substrate kinetic parameters of bacterial enzymes [Preiss 1978]
Specific activity in Citrobacter freundii: 0.45 µmol/min/mg [Ribéreau-Gayon 1971]
Source tissue in Citrobacter freundii: endosperm [Preiss 1978]; leaf [Preiss 1978]
pH optimum in Citrobacter freundii: pH optimums in various buffer and in presence and absence of fructose-1,6-bisphosphate [Ribéreau-Gayon 1971]; 8 (bicine buffer, HEPES buffer) [Ribéreau-Gayon 1971]; 8.5 (Tris buffer) [Ribéreau-Gayon 1971]; 8 [Preiss 1978]; 8.5 [Preiss 1978]
Purification in Citrobacter freundii: partial [Ribéreau-Gayon 1971]

Protein in Synechococcus sp.: studied in [Levi 1976]; 6301, formerly Anacystis nidulans, cyanobacterium [Preiss 1978]; PCC6301 [Ballicora 2004]
Natural substrates and products in Synechococcus sp.: ATP + alpha-D-glucose 1-phosphate <=> diphosphate + ADP-glucose (first unique reaction in synthesis of alpha-1,4-glucosidic linkage) [Preiss 1978]; ATP + alpha-D-glucose 1-phosphate <=> diphosphate + ADP-glucose (one of the main regulatory steps in starch biosynthesis in plants) [Preiss 1978]; ATP + alpha-D-glucose 1-phosphate <=> diphosphate + ADP-glucose (major regulated step in the bacterial glycogen biosynthesis pathway) [Preiss 1978]; ATP + alpha-D-glucose 1-phosphate -> diphosphate + ADP-glucose (first committed step in synthesis of ADP-glucose) [Ballicora 2004]
Substrates and products in Synechococcus sp.: ATP + alpha-D-glucose 1-phosphate -> diphosphate + ADP-glucose [Levi 1976, Ballicora 2004]; ATP + alpha-D-glucose 1-phosphate <=> diphosphate + ADP-glucose [Preiss 1978]
Metals and ions in Synechococcus sp.: Mg2+ (requirement) [Levi 1976, Preiss 1978]
Activators (+) in Synechococcus sp.: 3-phosphoglycerate (activation) [Levi 1976, Preiss 1978]; D-fructose 1,6-bisphosphate (less effective than 3-phosphoglycerate) [Levi 1976]; D-fructose 6-phosphate (activation) [Levi 1976, Preiss 1978]; D-fructose 6-phosphate (less effective than 3-phosphoglycerate) [Levi 1976]; 1,6-Hexanediol bisphosphate (activation) [Preiss 1978]; 2-keto-3-deoxy phosphogluconate (activation) [Preiss 1978]; 2-oxobutyrate (slight activation, pyruvate analog) [Preiss 1978]; 3-phosphoglycerate (pH-dependent) [Preiss 1978]; 3-phosphoglycerate (kinetics) [Preiss 1978]; D-fructose 1,6-bisphosphate (allosteric activator) [Preiss 1978]; D-ribose 5-phosphate (D-fructose 6-phosphate analog) [Preiss 1978]; deoxyribose 5-phosphate (activation, D-fructose 6-phosphate analog) [Preiss 1978]; glyceraldehyde 3-phosphate [Preiss 1978]; Hydroxypyruvate (slight activation, pyruvate analog) [Preiss 1978]; NADPH [Preiss 1978]; phosphoenolpyruvate (activation) [Preiss 1978]; pyridoxal 5'-phosphate (activation) [Preiss 1978]; pyridoxal 5'-phosphate (allosteric activator) [Preiss 1978]; sedoheptulose 1,7-diphosphate (activation) [Preiss 1978]; 3-phosphoglycerate [Ballicora 2004]
Inhibitors (-) in Synechococcus sp.: ADP (allosteric inhibitor; not) [Preiss 1978]; AMP (allosteric inhibitor; kinetics; not) [Preiss 1978]; phosphate (allosteric inhibitor; kinetics; plants, algae, cyanobacteriae) [Preiss 1978]; phosphoenolpyruvate [Preiss 1978]; trehalose phosphate [Preiss 1978]; phosphate [Ballicora 2004]
Ki in Synechococcus sp.: 0.072 mM for phosphate (in absence of 3-phosphoglycerate) [Preiss 1978]
KM in Synechococcus sp.: kinetic study [Preiss 1978]; effect of activators on substrate kinetic parameters of bacterial enzymes [Preiss 1978]
Source tissue in Synechococcus sp.: endosperm [Preiss 1978]; leaf [Preiss 1978]
Subunits in Synechococcus sp.: homotetramer [Preiss 1978]; tetramer (4 * alpha) [Ballicora 2004]
Purification in Synechococcus sp.: partial [Levi 1976]
Names used in Synechococcus sp.: ADP-glucose pyrophosphorylase [Ballicora 2004]; ADPGlc PPase [Ballicora 2004]

Protein in Pisum sativum: pea [Preiss 1978]; agpS1 (Q43815), agpS2 (Q43816), agpl1 (Q43819) (agpS1 (Q43815): pea, SS1; agpS2 (Q43816): pea, SS2; agpl1 (Q43819): pea, large subunit) [Crevillen 2003]; studied in [Weigelt 2009]
Natural substrates and products in Pisum sativum: ATP + alpha-D-glucose 1-phosphate <=> diphosphate + ADP-glucose (first unique reaction in synthesis of alpha-1,4-glucosidic linkage) [Preiss 1978]; ATP + alpha-D-glucose 1-phosphate <=> diphosphate + ADP-glucose (one of the main regulatory steps in starch biosynthesis in plants) [Preiss 1978]; ATP + alpha-D-glucose 1-phosphate <=> diphosphate + ADP-glucose (major regulated step in the bacterial glycogen biosynthesis pathway) [Preiss 1978]; ATP + alpha-D-glucose 1-phosphate -> diphosphate + ADP-glucose [Weigelt 2009]
Substrates and products in Pisum sativum: ATP + alpha-D-glucose 1-phosphate <=> diphosphate + ADP-glucose [Preiss 1978]; ATP + alpha-D-glucose 1-phosphate -> diphosphate + ADP-glucose [Crevillen 2003]
Cofactors in Pisum sativum: ATP [Weigelt 2009]
Metals and ions in Pisum sativum: Mg2+ (requirement) [Preiss 1978]
Activators (+) in Pisum sativum: 1,6-Hexanediol bisphosphate (activation) [Preiss 1978]; 2-keto-3-deoxy phosphogluconate (activation) [Preiss 1978]; 2-oxobutyrate (slight activation, pyruvate analog) [Preiss 1978]; 3-phosphoglycerate (activation) [Preiss 1978]; 3-phosphoglycerate (pH-dependent) [Preiss 1978]; D-fructose 1,6-bisphosphate (allosteric activator) [Preiss 1978]; D-fructose 6-phosphate (activation) [Preiss 1978]; D-ribose 5-phosphate (D-fructose 6-phosphate analog) [Preiss 1978]; deoxyribose 5-phosphate (activation, D-fructose 6-phosphate analog) [Preiss 1978]; glyceraldehyde 3-phosphate [Preiss 1978]; Hydroxypyruvate (slight activation, pyruvate analog) [Preiss 1978]; NADPH [Preiss 1978]; phosphoenolpyruvate (activation) [Preiss 1978]; pyridoxal 5'-phosphate (activation) [Preiss 1978]; pyridoxal 5'-phosphate (allosteric activator) [Preiss 1978]; sedoheptulose 1,7-diphosphate (activation) [Preiss 1978]
Inhibitors (-) in Pisum sativum: ADP (allosteric inhibitor; not) [Preiss 1978]; AMP (allosteric inhibitor; kinetics; not) [Preiss 1978]; phosphate (allosteric inhibitor; kinetics; plants, algae, cyanobacteriae) [Preiss 1978]; phosphoenolpyruvate [Preiss 1978]; trehalose phosphate [Preiss 1978]; RNAi (generation of AGP-deficient pea lines by RNA interference) [Weigelt 2009]
KM in Pisum sativum: kinetic study [Preiss 1978]; effect of activators on substrate kinetic parameters of bacterial enzymes [Preiss 1978]
Function in Pisum sativum: malfunction (dramatic decrease in seed starch content) [Weigelt 2009]; physiological function (ADP-glucose pyrophosphorylase is a key regulatory enzyme of starch biosynthesis) [Weigelt 2009]
Expression in Pisum sativum: down-regulated (generation of AGP-deficient pea lines by RNA interference) [Weigelt 2009]
Localisation in Pisum sativum: plastid [Weigelt 2009]
Source tissue in Pisum sativum: endosperm [Preiss 1978]; leaf [Preiss 1978, Crevillen 2003]; seed (etiolated peas) [Preiss 1978]; seed [Crevillen 2003, Weigelt 2009]
Names used in Pisum sativum: ADP-Glc pyrophosphorylase [Weigelt 2009]; ADP-glucose pyrophosphorylase [Weigelt 2009]; AGP [Weigelt 2009]

Protein in Aeromonas caviae: studied in [Preiss 1978, Ballicora 2004]
Natural substrates and products in Aeromonas caviae: ATP + alpha-D-glucose 1-phosphate <=> diphosphate + ADP-glucose (first unique reaction in synthesis of alpha-1,4-glucosidic linkage) [Preiss 1978]; ATP + alpha-D-glucose 1-phosphate <=> diphosphate + ADP-glucose (one of the main regulatory steps in starch biosynthesis in plants) [Preiss 1978]; ATP + alpha-D-glucose 1-phosphate <=> diphosphate + ADP-glucose (major regulated step in the bacterial glycogen biosynthesis pathway) [Preiss 1978]; ATP + alpha-D-glucose 1-phosphate -> diphosphate + ADP-glucose (first committed step in synthesis of ADP-glucose) [Ballicora 2004]
Substrates and products in Aeromonas caviae: ATP + alpha-D-glucose 1-phosphate <=> diphosphate + ADP-glucose [Preiss 1978]; ATP + alpha-D-glucose 1-phosphate -> diphosphate + ADP-glucose [Ballicora 2004]
Metals and ions in Aeromonas caviae: Mg2+ (requirement) [Preiss 1978]
Activators (+) in Aeromonas caviae: 1,6-Hexanediol bisphosphate (activation) [Preiss 1978]; 2-keto-3-deoxy phosphogluconate (activation) [Preiss 1978]; 2-oxobutyrate (slight activation, pyruvate analog) [Preiss 1978]; 3-phosphoglycerate (activation) [Preiss 1978]; 3-phosphoglycerate (pH-dependent) [Preiss 1978]; D-fructose 1,6-bisphosphate (allosteric activator) [Preiss 1978]; D-fructose 6-phosphate (activation) [Preiss 1978]; D-ribose 5-phosphate (D-fructose 6-phosphate analog) [Preiss 1978]; deoxyribose 5-phosphate (activation, D-fructose 6-phosphate analog) [Preiss 1978]; glyceraldehyde 3-phosphate [Preiss 1978]; Hydroxypyruvate (slight activation, pyruvate analog) [Preiss 1978]; NADPH (no activation) [Preiss 1978]; phosphoenolpyruvate (activation) [Preiss 1978]; pyridoxal 5'-phosphate (activation) [Preiss 1978]; pyridoxal 5'-phosphate (allosteric activator) [Preiss 1978]; pyridoxal 5'-phosphate (no activation) [Preiss 1978]; sedoheptulose 1,7-diphosphate (activation) [Preiss 1978]; D-fructose 1,6-diphosphate [Ballicora 2004]; D-fructose 6-phosphate [Ballicora 2004]
Inhibitors (-) in Aeromonas caviae: ADP (allosteric inhibitor; most effective inhibitor; not) [Preiss 1978]; AMP (allosteric inhibitor; kinetics; not) [Preiss 1978]; phosphate (allosteric inhibitor; kinetics) [Preiss 1978]; phosphoenolpyruvate [Preiss 1978]; trehalose phosphate [Preiss 1978]; ADP [Ballicora 2004]; AMP [Ballicora 2004]
Ki in Aeromonas caviae: 3.8 mM for ADP (in absence of fructose 6-phosphate) [Preiss 1978]; 5 mM for ADP (in presence of 0.5 mM fructose 6-phosphate) [Preiss 1978]
KM in Aeromonas caviae: kinetic study [Preiss 1978]; effect of activators on substrate kinetic parameters of bacterial enzymes [Preiss 1978]
Specific activity in Aeromonas caviae: 0.013 µmol/min/mg (in crude extracts, study of influence of fructose 1,6-bisphosphate and fructose 6-phosphate) [Preiss 1978]; 0.014 µmol/min/mg (in crude extracts, study of influence of fructose 1,6-bisphosphate and fructose 6-phosphate) [Preiss 1978]; 0.066 µmol/min/mg (in crude extracts, study of influence of fructose 1,6-bisphosphate and fructose 6-phosphate) [Preiss 1978]
Source tissue in Aeromonas caviae: endosperm [Preiss 1978]; leaf [Preiss 1978]
Names used in Aeromonas caviae: ADP-glucose pyrophosphorylase [Ballicora 2004]; ADPGlc PPase [Ballicora 2004]

Protein in Shigella dysenteriae: studied in [Yung 1984, Preiss 1978]
Natural substrates and products in Shigella dysenteriae: ATP + alpha-D-glucose 1-phosphate <=> diphosphate + ADP-glucose (major regulated step in the bacterial glycogen biosynthesis pathway) [Yung 1984, Preiss 1978]; ATP + alpha-D-glucose 1-phosphate <=> diphosphate + ADP-glucose (first unique reaction in synthesis of alpha-1,4-glucosidic linkage) [Preiss 1978]; ATP + alpha-D-glucose 1-phosphate <=> diphosphate + ADP-glucose (one of the main regulatory steps in starch biosynthesis in plants) [Preiss 1978]
Substrates and products in Shigella dysenteriae: ATP + alpha-D-glucose 1-phosphate <=> diphosphate + ADP-glucose (specific for ATP) [Yung 1984]; ATP + alpha-D-glucose 1-phosphate <=> diphosphate + ADP-glucose [Preiss 1978]
Metals and ions in Shigella dysenteriae: Mg2+ (requirement) [Preiss 1978]
Activators (+) in Shigella dysenteriae: 1,6-Hexanediol bisphosphate (activation) [Yung 1984, Preiss 1978]; 2-phospho-D-glycerate (no activation) [Yung 1984]; 3-phosphoglycerate (activation) [Yung 1984, Preiss 1978]; 3-phosphoglycerate (no activation) [Yung 1984]; ADP (no activation) [Yung 1984]; AMP (no activation) [Yung 1984]; D-fructose 1,6-bisphosphate (one of the most effective activators) [Yung 1984]; D-fructose 6-phosphate (activation) [Yung 1984, Preiss 1978]; dihydroxyacetone phosphate (no activation) [Yung 1984]; NADPH (activation) [Yung 1984, Preiss 1978]; NADPH (one of the most effective activators) [Yung 1984]; phosphoenolpyruvate (activation) [Yung 1984, Preiss 1978]; pyridoxal 5'-phosphate (activation) [Yung 1984, Preiss 1978]; pyridoxal 5'-phosphate (one of the most effective activators, less effective for Enterobacter hafniae) [Yung 1984]; sedoheptulose 1,7-diphosphate (activation) [Yung 1984, Preiss 1978]; 2-keto-3-deoxy phosphogluconate (activation) [Preiss 1978]; 2-oxobutyrate (slight activation, pyruvate analog) [Preiss 1978]; 3-phosphoglycerate (pH-dependent) [Preiss 1978]; D-fructose 1,6-bisphosphate (allosteric activator) [Preiss 1978]; D-ribose 5-phosphate (D-fructose 6-phosphate analog) [Preiss 1978]; deoxyribose 5-phosphate (activation, D-fructose 6-phosphate analog) [Preiss 1978]; glyceraldehyde 3-phosphate [Preiss 1978]; Hydroxypyruvate (slight activation, pyruvate analog) [Preiss 1978]; pyridoxal 5'-phosphate (allosteric activator) [Preiss 1978]
Inhibitors (-) in Shigella dysenteriae: ADP [Yung 1984]; AMP [Yung 1984]; phosphate [Yung 1984]; ADP (allosteric inhibitor; not) [Preiss 1978]; AMP (allosteric inhibitor; kinetics; not) [Preiss 1978]; phosphate (allosteric inhibitor; kinetics) [Preiss 1978]; phosphoenolpyruvate [Preiss 1978]; trehalose phosphate [Preiss 1978]
KM in Shigella dysenteriae: kinetic study [Preiss 1978]; effect of activators on substrate kinetic parameters of bacterial enzymes [Preiss 1978]
Source tissue in Shigella dysenteriae: endosperm [Preiss 1978]; leaf [Preiss 1978]

Protein in Rhodobacter capsulatus: studied in [Yung 1982, Yung 1981, Preiss 1978, Ballicora 2004]
Natural substrates and products in Rhodobacter capsulatus: ATP + alpha-D-glucose 1-phosphate <=> diphosphate + ADP-glucose (first unique reaction in synthesis of alpha-1,4-glucosidic linkage) [Preiss 1978]; ATP + alpha-D-glucose 1-phosphate <=> diphosphate + ADP-glucose (one of the main regulatory steps in starch biosynthesis in plants) [Preiss 1978]; ATP + alpha-D-glucose 1-phosphate <=> diphosphate + ADP-glucose (major regulated step in the bacterial glycogen biosynthesis pathway) [Preiss 1978]; ATP + alpha-D-glucose 1-phosphate -> diphosphate + ADP-glucose (first committed step in synthesis of ADP-glucose) [Ballicora 2004]
Substrates and products in Rhodobacter capsulatus: ATP + alpha-D-glucose 1-phosphate <=> diphosphate + ADP-glucose [Yung 1982, Yung 1981, Preiss 1978]; ATP + alpha-D-glucose 1-phosphate -> diphosphate + ADP-glucose [Ballicora 2004]
Metals and ions in Rhodobacter capsulatus: Mg2+ (requirement) [Yung 1982, Yung 1981, Preiss 1978]
Activators (+) in Rhodobacter capsulatus: D-fructose 6-phosphate (activation) [Yung 1982, Preiss 1978]; 1,6-Hexanediol bisphosphate (activation) [Preiss 1978]; 2-keto-3-deoxy phosphogluconate (activation) [Preiss 1978]; 2-oxobutyrate (slight activation, pyruvate analog) [Preiss 1978]; 3-phosphoglycerate (activation) [Preiss 1978]; 3-phosphoglycerate (pH-dependent) [Preiss 1978]; D-fructose 1,6-bisphosphate (allosteric activator) [Preiss 1978]; D-ribose 5-phosphate (D-fructose 6-phosphate analog) [Preiss 1978]; deoxyribose 5-phosphate (activation, D-fructose 6-phosphate analog) [Preiss 1978]; glyceraldehyde 3-phosphate [Preiss 1978]; Hydroxypyruvate (slight activation, pyruvate analog) [Preiss 1978]; NADPH [Preiss 1978]; phosphoenolpyruvate (activation) [Preiss 1978]; pyridoxal 5'-phosphate (activation) [Preiss 1978]; pyridoxal 5'-phosphate (allosteric activator) [Preiss 1978]; pyruvate (activation, kinetics) [Preiss 1978]; sedoheptulose 1,7-diphosphate (activation) [Preiss 1978]; pyruvate [Ballicora 2004]
Inhibitors (-) in Rhodobacter capsulatus: ADP (allosteric inhibitor; kinetics; not) [Preiss 1978]; AMP (allosteric inhibitor; kinetics; not) [Preiss 1978]; phosphate (allosteric inhibitor; kinetics) [Preiss 1978]; phosphoenolpyruvate (most effective in vitro, D-fructose 6-phosphate protects) [Preiss 1978]; trehalose phosphate [Preiss 1978]; ADP [Ballicora 2004]; AMP [Ballicora 2004]
Ki in Rhodobacter capsulatus: 0.047 mM for phosphoenolpyruvate (influence of activators) [Preiss 1978]; 0.26 mM for phosphate (influence of activators) [Preiss 1978]; 0.41 mM for ADP (influence of activators) [Preiss 1978]; 0.64 mM for AMP (influence of activators) [Preiss 1978]
KM in Rhodobacter capsulatus: kinetic study [Preiss 1978]; effect of activators on substrate kinetic parameters of bacterial enzymes [Preiss 1978]
Source tissue in Rhodobacter capsulatus: endosperm [Preiss 1978]; leaf [Preiss 1978]
Names used in Rhodobacter capsulatus: ADP-glucose pyrophosphorylase [Ballicora 2004]; ADPGlc PPase [Ballicora 2004]

Protein in Nicotiana tabacum: tabacco [Preiss 1978]; Xanthi tobacco, gene AGP [Kwak 2007]
Natural substrates and products in Nicotiana tabacum: ATP + alpha-D-glucose 1-phosphate <=> diphosphate + ADP-glucose (first unique reaction in synthesis of alpha-1,4-glucosidic linkage) [Preiss 1978]; ATP + alpha-D-glucose 1-phosphate <=> diphosphate + ADP-glucose (one of the main regulatory steps in starch biosynthesis in plants) [Preiss 1978]; ATP + alpha-D-glucose 1-phosphate <=> diphosphate + ADP-glucose (major regulated step in the bacterial glycogen biosynthesis pathway) [Preiss 1978]; ATP + alpha-D-glucose-1-phosphate <=> ADP-D-glucose + diphosphate (AGP plays a crucial role in the morphogenesis of petal limbs in Xanthi through the synthesis of starch, which is the main carbohydrate source for expansion growth of petal limbs, in sepal tisues, overview) [Kwak 2007]
Substrates and products in Nicotiana tabacum: ATP + alpha-D-glucose 1-phosphate <=> diphosphate + ADP-glucose [Preiss 1978]; ATP + alpha-D-glucose-1-phosphate <=> ADP-D-glucose + diphosphate [Kwak 2007]
Metals and ions in Nicotiana tabacum: Mg2+ (requirement) [Preiss 1978]
Activators (+) in Nicotiana tabacum: 1,6-Hexanediol bisphosphate (activation) [Preiss 1978]; 2-keto-3-deoxy phosphogluconate (activation) [Preiss 1978]; 2-oxobutyrate (slight activation, pyruvate analog) [Preiss 1978]; 3-phosphoglycerate (activation) [Preiss 1978]; 3-phosphoglycerate (pH-dependent) [Preiss 1978]; D-fructose 1,6-bisphosphate (allosteric activator) [Preiss 1978]; D-fructose 6-phosphate (activation) [Preiss 1978]; D-ribose 5-phosphate (D-fructose 6-phosphate analog) [Preiss 1978]; deoxyribose 5-phosphate (activation, D-fructose 6-phosphate analog) [Preiss 1978]; glyceraldehyde 3-phosphate [Preiss 1978]; Hydroxypyruvate (slight activation, pyruvate analog) [Preiss 1978]; NADPH [Preiss 1978]; phosphoenolpyruvate (activation) [Preiss 1978]; pyridoxal 5'-phosphate (activation) [Preiss 1978]; pyridoxal 5'-phosphate (allosteric activator) [Preiss 1978]; sedoheptulose 1,7-diphosphate (activation) [Preiss 1978]
Inhibitors (-) in Nicotiana tabacum: ADP (allosteric inhibitor; not) [Preiss 1978]; AMP (allosteric inhibitor; kinetics; not) [Preiss 1978]; phosphate (allosteric inhibitor; kinetics; plants, algae, cyanobacteriae) [Preiss 1978]; phosphoenolpyruvate [Preiss 1978]; trehalose phosphate [Preiss 1978]
KM in Nicotiana tabacum: kinetic study [Preiss 1978]; effect of activators on substrate kinetic parameters of bacterial enzymes [Preiss 1978]
Source tissue in Nicotiana tabacum: endosperm [Preiss 1978]; leaf [Preiss 1978]; carpel [Kwak 2007]; flower (high expression level in the sepal, moderate in the carpel and stamen, and low in the petal tissues, AGP expression patterns, overview) [Kwak 2007]; petal [Kwak 2007]; sepal [Kwak 2007]; stamen [Kwak 2007]
Variants in Nicotiana tabacum: AGP-antisense plants show flowers with abnormal petal limbs due to the early termination of the expansion growth of the petal limbs between the corolla lobes, the cell expansion is limited in NtAGP-antisense plants but cell numbers remained unchanged. Enzyme mRNA levels and starch content in the sepal tissues of AGP-antisense plants are reduced, resulting in significantly lower levels of sugars, sucrose, glucose, and fructose, in the petal limbs. The feeding of these sugars to flower buds of the AGP-antisense plants restores the expansion growth in the limb area between the corolla lobes, which is severely arrested in ยXanthiย flowers from which sepals are removed [Kwak 2007]
Cloning in Nicotiana tabacum: gene AGP from a flower bud cDNA library, DNA and amino acid sequence determination and analysis [Kwak 2007]
Names used in Nicotiana tabacum: ADP-glucose pyrophosphorylase [Kwak 2007]

Protein in Allochromatium vinosum: studied in [Preiss 1978, Ballicora 2004]
Natural substrates and products in Allochromatium vinosum: ATP + alpha-D-glucose 1-phosphate <=> diphosphate + ADP-glucose (first unique reaction in synthesis of alpha-1,4-glucosidic linkage) [Preiss 1978]; ATP + alpha-D-glucose 1-phosphate <=> diphosphate + ADP-glucose (one of the main regulatory steps in starch biosynthesis in plants) [Preiss 1978]; ATP + alpha-D-glucose 1-phosphate <=> diphosphate + ADP-glucose (major regulated step in the bacterial glycogen biosynthesis pathway) [Preiss 1978]; ATP + alpha-D-glucose 1-phosphate -> diphosphate + ADP-glucose (first committed step in synthesis of ADP-glucose) [Ballicora 2004]
Substrates and products in Allochromatium vinosum: ATP + alpha-D-glucose 1-phosphate <=> diphosphate + ADP-glucose [Preiss 1978]; ATP + alpha-D-glucose 1-phosphate -> diphosphate + ADP-glucose [Ballicora 2004]
Metals and ions in Allochromatium vinosum: Mg2+ (requirement) [Preiss 1978]
Activators (+) in Allochromatium vinosum: 1,6-Hexanediol bisphosphate (activation) [Preiss 1978]; 2-keto-3-deoxy phosphogluconate (activation) [Preiss 1978]; 2-oxobutyrate (slight activation, pyruvate analog) [Preiss 1978]; 3-phosphoglycerate (activation) [Preiss 1978]; 3-phosphoglycerate (pH-dependent) [Preiss 1978]; D-fructose 1,6-bisphosphate (allosteric activator) [Preiss 1978]; D-fructose 6-phosphate (activation) [Preiss 1978]; D-ribose 5-phosphate (D-fructose 6-phosphate analog) [Preiss 1978]; deoxyribose 5-phosphate (activation, D-fructose 6-phosphate analog) [Preiss 1978]; glyceraldehyde 3-phosphate [Preiss 1978]; Hydroxypyruvate (slight activation, pyruvate analog) [Preiss 1978]; NADPH [Preiss 1978]; phosphoenolpyruvate (activation) [Preiss 1978]; pyridoxal 5'-phosphate (activation) [Preiss 1978]; pyridoxal 5'-phosphate (allosteric activator) [Preiss 1978]; pyruvate (activation, kinetics) [Preiss 1978]; sedoheptulose 1,7-diphosphate (activation) [Preiss 1978]; D-fructose 6-phosphate [Ballicora 2004]; pyruvate [Ballicora 2004]
Inhibitors (-) in Allochromatium vinosum: ADP (allosteric inhibitor; not) [Preiss 1978]; AMP (allosteric inhibitor; kinetics; not) [Preiss 1978]; phosphate (allosteric inhibitor; kinetics) [Preiss 1978]; phosphoenolpyruvate [Preiss 1978]; trehalose phosphate [Preiss 1978]; ADP [Ballicora 2004]; AMP [Ballicora 2004]
KM in Allochromatium vinosum: kinetic study [Preiss 1978]; effect of activators on substrate kinetic parameters of bacterial enzymes [Preiss 1978]
Source tissue in Allochromatium vinosum: endosperm [Preiss 1978]; leaf [Preiss 1978]
Names used in Allochromatium vinosum: ADP-glucose pyrophosphorylase [Ballicora 2004]; ADPGlc PPase [Ballicora 2004]

Protein in Hafnia alvei: studied in [Yung 1984]
Natural substrates and products in Hafnia alvei: ATP + alpha-D-glucose 1-phosphate <=> diphosphate + ADP-glucose (major regulated step in the bacterial glycogen biosynthesis pathway) [Yung 1984]
Substrates and products in Hafnia alvei: ATP + alpha-D-glucose 1-phosphate <=> diphosphate + ADP-glucose (specific for ATP) [Yung 1984]; ATP + alpha-D-glucose 1-phosphate <=> diphosphate + ADP-glucose (not: ITP) [Yung 1984]; ATP + alpha-D-glucose 1-phosphate <=> diphosphate + ADP-glucose (no substrate are GTP, dATP, CTP) [Yung 1984]; ATP + alpha-D-glucose 1-phosphate <=> diphosphate + ADP-glucose (not: dTTP, XTP) [Yung 1984]
Activators (+) in Hafnia alvei: 1,6-Hexanediol bisphosphate (activation) [Yung 1984]; 2-phospho-D-glycerate (no activation) [Yung 1984]; 3-phosphoglycerate (activation) [Yung 1984]; 3-phosphoglycerate (no activation) [Yung 1984]; ADP (no activation) [Yung 1984]; AMP (no activation) [Yung 1984]; D-fructose 1,6-bisphosphate [Yung 1984]; D-fructose 6-phosphate (activation) [Yung 1984]; D-fructose 6-phosphate (no activation) [Yung 1984]; D-glucose 6-phosphate (no activation) [Yung 1984]; dihydroxyacetone phosphate (no activation) [Yung 1984]; no activation of Enterobacter hafniae or Aeromonas hydrophila enzyme by NADH, pyruvate, NAD+, NADP+, phosphate, erythrose 4-phosphate, malate, cAMP [Yung 1984]; NADPH (activation) [Yung 1984]; NADPH (no activation) [Yung 1984]; phosphoenolpyruvate (activation) [Yung 1984]; phosphoenolpyruvate (most effective for Enterobacter hafniae) [Yung 1984]; pyridoxal 5'-phosphate (activation) [Yung 1984]; pyridoxal 5'-phosphate (one of the most effective activators, less effective for Enterobacter hafniae) [Yung 1984]; sedoheptulose 1,7-diphosphate (activation) [Yung 1984]
Inhibitors (-) in Hafnia alvei: ADP (phosphoenolpyruvate reverses) [Yung 1984]; AMP (strong, phosphoenolpyruvate partially reverses) [Yung 1984]; phosphate (not) [Yung 1984]
Ki in Hafnia alvei: 0.012 mM for AMP (pH 8.0, 37°C, in absence of phosphoenolpyruvate) [Yung 1984]; 0.023 mM for AMP (pH 8.0, 37°C, in presence of phosphoenolpyruvate) [Yung 1984]; 0.104 mM for ADP (pH 8.0, 37°C, in absence of phosphoenolpyruvate) [Yung 1984]; 0.204 mM for AMP (pH 8.0, 37°C, in presence of phosphoenolpyruvate) [Yung 1984]
KM in Hafnia alvei: the allosteric properties of Enterobacter hafniae are distinctly different from other bacteria of the genus Enterobacter [Yung 1984]; 0.026 mM for alpha-D-glucose 1-phosphate (pH 8.0, 37°C) [Yung 1984]; 0.36 mM for ATP (pH 8.0, 37°C) [Yung 1984]
Specific activity in Hafnia alvei: 2.5 µmol/min/mg [Yung 1984]
Molecular weight in Hafnia alvei: 200000 Da (sucrose density gradient method) [Yung 1984]
pH optimum in Hafnia alvei: 8 (ADP-glucose synthesis) [Yung 1984]
Purification in Hafnia alvei: partial [Yung 1984]

References:
[Yung 1984] Yung, S.G.; Paule, M.; Beggs, R.; Greenberg, E.; Preiss, J. Biosynthesis of bacterial glycogen: characterization of adenosine diphosphate glucose synthetases from Enterobacter hafniae and Aeromonas hydrophila (1984), Arch. Microbiol., 138, 1-8.
[Yung 1982] Yung, S.G.; Preiss, J. Biosynthesis of bacterial glycogen: purification and structural and immunological properties of Rhodopseudomonas sphaeroides ADPglucose synthetase (1982), J. Bacteriol., 151, 742-749.
[Yung 1981] Yung, S.G.; Preiss, J. Biosynthesis of bacterial glycogen: purification and structural properties of Rhodospirillum tenue adenosine diphosphate glucose synthetase (1981), J. Bacteriol., 147, 101-109.
[Preiss 1976] Preiss, J.; Crawford, K.; Downey, J.; Lammel, C.; Greenberg, E. Kinetic properties of Serratia marcescens adenosine 5-diphosphate glucose pyrophosphorylase (1976), J. Bacteriol., 127, 193-203.
[Levi 1976] Levi, C.; Preiss, J. Regulatory properties of the ADP-glucose pyrophosphorylase of the blue-green bacterium Synechococcus 6301 (1976), Plant Physiol., 58, 753-756.
[Ribéreau-Gayon 1971] Ribéreau-Gayon, G.; Sabraw, A.; Lammel, C.; Preiss, J. Biosynthesis of bacterial glycogen IX: regulatory properties of the adenosine diphosphate glucose pyrophosphrylases of the Enterobacterieae (1971), Arch. Biochem. Biophys., 142, 675-692.
[Preiss 1978] Preiss, J. Regulation of adenosine diphosphate glucose pyrophosphorylase (1978), Adv. Enzymol. Relat. Areas Mol. Biol., 46, 317-381.
[Crevillen 2003] Crevillen, P.; Ballicora, M.A.; Merida, A.; Preiss, J.; Romero, J.M. The different large subunit isoforms of Arabidopsis thaliana ADP-glucose pyrophosphorylase confer distinct kinetic and regulatory properties to the heterotetrameric enzyme (2003), J. Biol. Chem., 278, 28508-28515.
[Ballicora 2004] Ballicora, M.A.; Iglesias, A.A.; Preiss, J. ADP-glucose pyrophosphorylase: A regulatory enzyme for plant starch synthesis (2004), Photosynth. Res., 79, 1-24.
[Kwak 2007] Kwak, M.S.; Min, S.R.; Lee, S.M.; Kim, K.N.; Liu, J.R.; Paek, K.H.; Shin, J.S.; Bae, J.M. A sepal-expressed ADP-glucose pyrophosphorylase gene (NtAGP) is required for petal expansion growth in Xanthi tobacco (2007), Plant Physiol., 145, 277-289.
[Weigelt 2009] Weigelt, K.; Kuester, H.; Rutten, T.; Fait, A.; Fernie, A.R.; Miersch, O.; Wasternack, C.; Emery, R.J.; Desel, C.; Hosein, F.; Mueller, M.; Saalbach, I.; Weber, H. ADP-glucose pyrophosphorylase-deficient pea embryos reveal specific transcriptional and metabolic changes of carbon-nitrogen metabolism and stress responses (2009), Plant Physiol., 149, 395-411.